EC 3.1.3.95: phosphatidylinositol-3,5-bisphosphate 3-phosphatase

Other names: PtdIns-3,5-P2 3-Ptase
Class: Hydrolases (EC 3.-.-.-) > Acting on ester bonds (EC 3.1.-.-) > Phosphoric monoester hydrolases (EC 3.1.3.-)
Reaction catalysed:
- a 1,2-diacyl-sn-glycero-3-phospho-(1D-myo-inositol-3,5-bisphosphate) + H2O = a 1,2-diacyl-sn-glycero-3-phospho-(1D-myo-inositol-5-phosphate) + phosphate
Rhea reactions: a 1,2-diacyl-sn-glycero-3-phospho-(1D-myo-inositol-3,5-bisphosphate) + H2O = a 1,2-diacyl-sn-glycero-3-phospho-(1D-myo-inositol-5-phosphate) + phosphate (RHEA:39019)
Comments:
- The enzyme is found in both plants and animals.
- It also has the activity of EC 3.1.3.64.
Cofactors recorded on its proteins: Mg(2+) (7)

Swiss-Prot proteins (44 in 11 organisms):
- Arabidopsis thaliana (Mouse-ear cress): MTM1 (F4J3T8), MTM2 (F4JWB3)
- Bos taurus (Bovine): MTM1 (A6QLT4), MTMR2 (A6QLT2), SYNJ1 (O18964)
- Caenorhabditis elegans: mtm-1 (Q9N589), mtm-3 (Q22712), mtm-6 (G5ED68)
- Danio rerio (Zebrafish) (Brachydanio rerio): mtmr2 (A0JMK5), mtmr8 (Q6TEL0)
- Gallus gallus (Chicken): MTMR2 (Q5ZIV1), MTMR8 (Q5F452)
- Homo sapiens (Human): MTM1 (Q13496), MTMR1 (Q13613), MTMR2 (Q13614), MTMR3 (Q13615), MTMR4 (Q9NYA4), MTMR6 (Q9Y217), MTMR8 (Q96EF0), MTMR14 (Q8NCE2), PTPRQ (Q9UMZ3), SYNJ1 (O43426), SYNJ2 (O15056)
- Mus musculus (Mouse): Mtm1 (Q9Z2C5), Mtmr1 (Q9Z2C4), Mtmr2 (Q9Z2D1), Mtmr3 (Q8K296), Mtmr4 (Q91XS1), Mtmr6 (Q8VE11), Mtmr14 (Q8VEL2), Ptprq (P0C5E4), Synj1 (Q8CHC4), Synj2 (Q9D2G5)
- Pongo abelii (Sumatran orangutan) (Pongo pygmaeus abelii): MTM1 (Q5R9S3), MTMR2 (Q5REB9)
- Rattus norvegicus (Rat): Mtm1 (Q6AXQ4), Mtmr3 (Q5PQT2), Mtmr6 (A0A0G2JXT6), Ptprq (O88488), Synj1 (Q62910), Synj2 (O55207)
- Xenopus laevis (African clawed frog): mtm1 (Q52KU6), mtmr4 (Q7ZXF1)
- Xenopus tropicalis (Western clawed frog) (Silurana tropicalis): mtm1 (Q5EB32)
